Reaction: (2S)-1-O-(7Z,10Z)-hexadecadienoyl-2-O-linoleoyl-3-O-beta-D-galactopyranosyl-sn-glycerol (MNXM6594) = 1-18:1-2-16:2-monogalactosyldiacylglycerol (MNXM7972)
Not balanced or not checked.
Compounds:
- (2S)-1-O-(7Z,10Z)-hexadecadienoyl-2-O-linoleoyl-3-O-beta-D-galactopyranosyl-sn-glycerol (MNXM6594; chebi:83006), C43H74O10, charge 0, SMILES CCCCC/C=C\C/C=C\CCCCCCCC(=O)OC[C@H](CO[C@@H]1O[C@H](CO)[C@H](O)[C@H](O)[C@H]1O)OC(=O)CCCCC/C=C\C/C=C\CCCCC
- 1-18:1-2-16:2-monogalactosyldiacylglycerol (MNXM7972; metacycM:CPD-8077), C43H76O10, charge 0, SMILES CCCCC/C=C\C/C=C\CCCCCC(=O)O[C@H](COC(=O)CCCCCCC/C=C\CCCCCCCC)CO[C@@H]1O[C@H](CO)[C@H](O)[C@H](O)[C@H]1O

The same reaction in each source database:
- ModelSEED: 1-(9Z-octadecenoyl)-2-(7Z,10Z-hexadecadienoyl)-3-O-beta-D-galactosyl-sn-glycerol = 2 H+ + 1-(9Z,12Z-octadecadienoyl)-2-(7Z,10Z-hexadecadienoyl)-3-O-beta-D-galactosyl-sn-glycerol

Names: RXN-8298.c; RXN-8298.d
EC numbers: 1.14.99.-
Source identifiers: ModelSEED rxn24769, ModelSEED rxn24770
MetaNetX MNXR177161
